Phenol
organism not stated, Comparative Toxicogenomics Database, MeSH D019800

Phenol binds to protein:
- MPO (PMID 8132563)

Interactions in context:
- Phenol analog affects the reaction [ESR1 protein binds to NCOA2 protein] (PMID 16546889)
- Phenol metabolite affects the reaction [ESR1 protein binds to NCOA2 protein] (PMID 16546889)

Effects on cell and tissue processes:
- Phenobarbital inhibits the reaction [Phenol results in increased chloride transmembrane transport] (PMID 30590068)
- Phenol results in increased chloride transmembrane transport (PMID 30590068)
- Picrotoxin inhibits the reaction [Phenol results in increased chloride transmembrane transport] (PMID 30590068)
- Vanadates inhibits the reaction [Phenol results in increased chloride transmembrane transport] (PMID 30590068)
- Phenobarbital inhibits the reaction [Phenol results in increased protein modification process] (PMID 30590068)
- Phenol results in increased protein modification process (PMID 30590068)
- Vanadates inhibits the reaction [Phenol results in increased protein modification process] (PMID 30590068)
